Reaction: H+ + NADPH + 5-Cholestene <-> H2O + NADP+ + 5,6beta-Epoxy-5alpha-cholestane (SABIO-RK)